# ribosomal biogenesis protein LAS1
KEGG ortholog K16912
Symbol: LAS1

Diseases:
- Wilson-Turner syndrome (H02267)

Functional classification:
- KEGG Orthology (KO) > Brite Hierarchies > Protein families: genetic information processing > Ribosome biogenesis
- Ribosome biogenesis > Eukaryotic type > Pre-60S particles > 5-FMC complex

Genes in model organisms:
- Homo sapiens (human): LAS1L
- Mus musculus (house mouse): Las1l
- Drosophila melanogaster (fruit fly): CG32075
- Caenorhabditis elegans (nematode): Y6B3B.9
- Saccharomyces cerevisiae (budding yeast): LAS1
- Arabidopsis thaliana (thale cress): AT5G12220
- Rattus norvegicus (rat): Las1l
- Danio rerio (zebrafish): las1l
- Schizosaccharomyces pombe (fission yeast): las1
- Oryza sativa japonica (Japanese rice): 4351697

References:
- Castle CD et al. Las1L is a nucleolar protein required for cell proliferation and ribosome biogenesis. Mol Cell Biol 30:4404-14 (2010) doi:10.1128/MCB.00358-10
